Complex: Itgav-Itgb3-Gsn complex
Organism: Mus musculus
Source: CORUM 5.0

Subunits:
- Gsn
- Itgav
- Itgb3